EC 2.3.1.46: homoserine O-succinyltransferase (BRENDA) (part 1 of 2)
Reaction: succinyl-CoA + L-homoserine = CoA + O-succinyl-L-homoserine
Class: Transferases > Acyltransferases > Transferring groups other than aminoacyl groups
Synonyms: homoserine O-succinyltransferase, homoserine O-transsuccinylase, homoserine succinyltransferase, homoserine transsuccinylase, homoserine-O-succinyltransferase, HST, HTS, MetA, MetA protein, succinyltransferase, homoserine
BRENDA pathways: methionine metabolism
KEGG pathways: Biosynthesis of secondary metabolites; Cysteine and methionine metabolism; Sulfur metabolism
MetaCyc pathways: L-methionine biosynthesis I

Protein in Escherichia coli: auxotrophic strains [Rowbury 1964]; studied in [Röhl 1987, Rosen 2004, Coe 2007]; metA gene; auxotrophic mutants derived from K-12 [Mares 1992]; metA gene [Born 1999]; gene metA [Usuda 2005, Ziegler 2007]; wild-type W3110, and JW3973 (homoserine O-succinyltransferase null mutant) [Mordukhova 2008]; metAS (P07623) (gene metA) [Mordukhova 2013, Mordukhova 2014]; metAS (P07623) [Huang 2018, Tang 2020]
Reaction and mechanism in Escherichia coli: succinyl-CoA + L-homoserine = CoA + O-succinyl-L-homoserine (ping-pong mechanism, enzyme contains a cysteine in the active site, member of the acyltransferase family) [Born 1999]; succinyl-CoA + L-homoserine = CoA + O-succinyl-L-homoserine (succinyl is covalently bound to one of two adjacent lysine residues at positions 45 and 46) [Rosen 2004]; succinyl-CoA + L-homoserine = CoA + O-succinyl-L-homoserine (ping pong catalytic reaction mechanism, roles of essential functional groups, the catalytic triad is formed by the nucleophile Cys142, the essential base His235, and Glu237, required for proper orientation of His235, Lys46 is required for interaction with succinyl-CoA, and Arg193 is involved in binding of L-Homoserine) [Coe 2007]; succinyl-CoA + L-homoserine = CoA + O-succinyl-L-homoserine (ping pong catalytic reaction mechanism, the residues Cys142, His235, and Lys47 are essential for catalytic activity, Cys142 acts as nucleophile to which the succinyl moiety is transferred during the reaction followed by transfer to homoserine to form O-succinylhomoserine, Lys47 is involved in the first half-reaction, and His235 is the active site base) [Ziegler 2007]
Natural substrates and products in Escherichia coli: succinyl-CoA + L-homoserine -> CoA + O-succinyl-L-homoserine (involved in cystathionine and methionine biosynthesis) [Rowbury 1964, Mares 1992, Born 1999]; the enzyme is important in regulation of Met biosynthesis and metabolism, metA expression is regulated by the methionine repressor metJ, MetJ and MetA enzyme mutations lead to pathway deregulation and excess methionine production and excretion from the cell, overview [Usuda 2005]; succinyl-CoA + L-homoserine -> CoA + O-succinyl-L-homoserine (a step in biosynthesis and regulation of methionine, overview) [Usuda 2005]; succinyl-CoA + L-homoserine -> CoA + O-succinyl-L-homoserine [Coe 2007, Mordukhova 2008, Mordukhova 2013, Mordukhova 2014, Huang 2018, Tang 2020]; succinyl-CoA + L-homoserine -> CoA + O-succinyl-L-homoserine (step in the biosynthetic pathways of methionine and S-adenosylmethionine, overview) [Ziegler 2007]
Substrates and products in Escherichia coli: succinyl-CoA + L-homoserine -> CoA + O-succinyl-L-homoserine [Rowbury 1964, Röhl 1987, Mares 1992, Usuda 2005, Ziegler 2007]; glutaryl-CoA + L-homoserine <=> CoA + O-glutaryl-L-homoserine [Born 1999]; 3-amino-1-propanol, L-serine, and L-threonine are poor substrates [Born 1999]; no activity with acetyl-CoA, propionyl-CoA, butyryl-CoA, crotonyl-CoA, malonyl-CoA, and gamma-hydroxybutyric acid, and gamma-aminobutyric acid [Born 1999]; succinyl-CoA + D-homoserine <=> CoA + O-succinyl-D-homoserine [Born 1999]; succinyl-CoA + L-homoserine <=> CoA + O-succinyl-L-homoserine [Born 1999]
Cofactors in Escherichia coli: succinyl-CoA [Mordukhova 2013, Mordukhova 2014]
Inhibitors (-) in Escherichia coli: hydroxyethylclavam (oxygen analogue beta-lactam antibiotic) [Röhl 1987]; L-methionine (feed-back inhibition) [Röhl 1987, Mares 1992]; overview, competitive antagonism of peptides against enzyme inhibition by valclavam; overview, inhibition of several fungi and procaryotes by valclavam [Röhl 1987]; S-adenosyl-L-methionine (feed-back inhibition) [Röhl 1987]; Valclavam (oxygen analogue beta-lactam antibiotic, complete inhibition at 0.2 mM) [Röhl 1987]; D-methionine (slight feed-back inhibition) [Mares 1992]; iodoacetamide (inhibition is pH-dependent) [Born 1999]; L-methionine (feedback inhibition) [Usuda 2005]; S-adenosyl-L-methionine (feedback inhibition) [Usuda 2005]; diethyldicarbonate (inactivation, pH dependence, overview) [Ziegler 2007]; iodoacetamide (inactivation, pH dependence, overview) [Ziegler 2007]
Ki in Escherichia coli: 0.00025 mM for hydroxyethylclavam (dissociation constant of enzyme-substrate-inhibitor complex) [Röhl 1987]; 0.00083 mM for Valclavam [Röhl 1987]; 0.00089 mM for Valclavam (dissociation constant of enzyme-substrate-inhibitor complex) [Röhl 1987]; 0.00092 mM for hydroxyethylclavam [Röhl 1987]
KM in Escherichia coli: 0.17 mM for succinyl-CoA (recombinant protein) [Born 1999]; 0.18 mM for glutaryl-CoA (recombinant protein) [Born 1999]; 0.64 mM for coenzyme A (recombinant protein) [Born 1999]; 1.6 mM for L-homoserine (recombinant protein) [Born 1999]; 3.5 mM for O-succinylhomoserine (recombinant protein) [Born 1999]; 10 mM for D-homoserine (recombinant protein) [Born 1999]; steady-state kinetics and thermodynamics of wild-type and mutant enzymes, overview [Coe 2007]; 0.043 mM for succinyl-CoA (pH 7.5, 25°C, recombinant mutant E246D) [Coe 2007]; 0.044 mM for L-homoserine (pH 7.5, 25°C, recombinant mutant K45L) [Coe 2007]; 0.05 mM for succinyl-CoA (pH 7.5, 25°C, recombinant mutant Y238F/E246A) [Coe 2007]; 0.094 mM for succinyl-CoA (pH 7.5, 25°C, recombinant mutant E246A) [Coe 2007]; 0.15 mM for succinyl-CoA (pH 7.5, 25°C, recombinant mutant E237A) [Coe 2007]; 0.2 mM for succinyl-CoA (pH 7.5, 25°C, recombinant mutant R193A/E246A) [Coe 2007]; 0.23 mM for succinyl-CoA (pH 7.5, 25°C, recombinant mutant R249A) [Coe 2007]; 0.24 mM for succinyl-CoA (pH 7.5, 25°C, recombinant mutant E237D) [Coe 2007]; 0.28 mM for succinyl-CoA (pH 7.5, 25°C, recombinant wild-type enzyme) [Coe 2007]; 0.31 mM for L-homoserine (pH 7.5, 25°C, recombinant mutant R193K) [Coe 2007]; 0.31 mM for succinyl-CoA (pH 7.5, 25°C, recombinant mutant R249K) [Coe 2007]; 0.35 mM for succinyl-CoA (pH 7.5, 25°C, recombinant mutant Y238F) [Coe 2007]; 0.36 mM for L-homoserine (pH 7.5, 25°C, recombinant mutant E237D) [Coe 2007]; 0.38 mM for L-homoserine (pH 7.5, 25°C, recombinant wild-type enzyme) [Coe 2007]; 0.4 mM for succinyl-CoA (pH 7.5, 25°C, recombinant mutant R193K) [Coe 2007]; 0.43 mM for succinyl-CoA (pH 7.5, 25°C, recombinant mutant R193A) [Coe 2007]; 1.1 mM for L-homoserine (pH 7.5, 25°C, recombinant mutant E237A) [Coe 2007]; 1.1 mM for L-homoserine (pH 7.5, 25°C, recombinant mutant R193A) [Coe 2007]; 1.15 mM for L-homoserine (pH 7.5, 25°C, recombinant mutant R249A) [Coe 2007]; 1.51 mM for L-homoserine (pH 7.5, 25°C, recombinant mutant R249K) [Coe 2007]; 1.78 mM for succinyl-CoA (pH 7.5, 25°C, recombinant mutant K46L) [Coe 2007]; 2 mM for L-homoserine (pH 7.5, 25°C, recombinant mutant Y238F) [Coe 2007]; 2.26 mM for L-homoserine (pH 7.5, 25°C, recombinant mutant K46L) [Coe 2007]; 2.9 mM for succinyl-CoA (pH 7.5, 25°C, recombinant mutant K45L) [Coe 2007]; 9.1 mM for L-homoserine (pH 7.5, 25°C, recombinant mutant E246D) [Coe 2007]; 59.1 mM for L-homoserine (pH 7.5, 25°C, recombinant mutant E246A) [Coe 2007]
KM in Escherichia coli: 93.8 mM for L-homoserine (pH 7.5, 25°C, recombinant mutant R193A/E246A) [Coe 2007]; 95.5 mM for L-homoserine (pH 7.5, 25°C, recombinant mutant Y238F/E246A) [Coe 2007]; steady-state kinetics [Ziegler 2007]; 0.0032 mM for L-homoserine (pH 7.2, 25°C, recombinant mutant K47A) [Ziegler 2007]; 0.027 mM for L-homoserine (pH 7.2, 25°C, recombinant mutant K46R/K47R) [Ziegler 2007]; 0.044 mM for L-homoserine (pH 7.2, 25°C, recombinant mutant K46A) [Ziegler 2007]; 0.049 mM for L-homoserine (pH 7.2, 25°C, recombinant mutant K47R) [Ziegler 2007]; 0.094 mM for succinyl-CoA (pH 7.2, 25°C, recombinant mutant K47R) [Ziegler 2007]; 0.13 mM for succinyl-CoA (pH 7.2, 25°C, recombinant wild-type enzyme) [Ziegler 2007]; 0.13 mM for succinyl-CoA (pH 7.2, 25°C, recombinant mutant K46R) [Ziegler 2007]; 0.13 mM for succinyl-CoA (pH 7.2, 25°C, recombinant mutant K46R/K47R) [Ziegler 2007]; 0.14 mM for succinyl-CoA (pH 7.2, 25°C, recombinant mutant C90S) [Ziegler 2007]; 0.14 mM for succinyl-CoA (pH 7.2, 25°C, recombinant mutant K46A) [Ziegler 2007]; 0.16 mM for succinyl-CoA (pH 7.2, 25°C, recombinant mutant K47A) [Ziegler 2007]; 0.58 mM for L-homoserine (pH 7.2, 25°C, recombinant mutant K46R) [Ziegler 2007]; 0.72 mM for L-homoserine (pH 7.2, 25°C, recombinant wild-type enzyme) [Ziegler 2007]; 1.07 mM for L-homoserine (pH 7.2, 25°C, recombinant mutant C90S) [Ziegler 2007]; 0.36 mM for succinyl-CoA (recombinant His-tagged mutant I229Y, pH and temperature not specified in the publication) [Mordukhova 2013]; 0.37 mM for succinyl-CoA (recombinant His-tagged wild-type enzyme, pH and temperature not specified in the publication) [Mordukhova 2013]; 0.38 mM for succinyl-CoA (recombinant His-tagged mutant I124L, pH and temperature not specified in the publication) [Mordukhova 2013]; 0.83 mM for L-homoserine (recombinant His-tagged mutant I124L, pH and temperature not specified in the publication) [Mordukhova 2013]; 1.25 mM for L-homoserine (recombinant His-tagged wild-type enzyme, pH and temperature not specified in the publication) [Mordukhova 2013]; 1.42 mM for L-homoserine (recombinant His-tagged mutant I229Y, pH and temperature not specified in the publication) [Mordukhova 2013]
kcat in Escherichia coli: 1.6 s-1 for glutaryl-CoA (recombinant protein) [Born 1999]; 5.23 s-1 for coenzyme A (recombinant protein) [Born 1999]; 5.23 s-1 for O-succinyl-L-homoserine (recombinant protein) [Born 1999]; 12 s-1 for D-homoserine (recombinant protein) [Born 1999]; 24 s-1 for succinyl-CoA (recombinant protein) [Born 1999]; 24 s-1 for L-homoserine (recombinant protein) [Born 1999]; 0.8 s-1 for succinyl-CoA (pH 7.5, 25°C, recombinant mutant E237A) [Coe 2007]; 1.2 s-1 for succinyl-CoA (pH 7.5, 25°C, recombinant mutant R193A/E246A) [Coe 2007]; 1.26 s-1 for succinyl-CoA (pH 7.5, 25°C, recombinant mutant K46L) [Coe 2007]; 2-3.7 s-1 for succinyl-CoA (pH 7.5, 25°C, recombinant mutant R249K) [Coe 2007]; 3.3 s-1 for succinyl-CoA (pH 7.5, 25°C, recombinant mutant R193A) [Coe 2007]; 3.4 s-1 for succinyl-CoA (pH 7.5, 25°C, recombinant mutant R193K) [Coe 2007]; 6.7 s-1 for succinyl-CoA (pH 7.5, 25°C, recombinant mutant E237D) [Coe 2007]; 6.9 s-1 for succinyl-CoA (pH 7.5, 25°C, recombinant mutant E246A) [Coe 2007]; 8.9 s-1 for succinyl-CoA (pH 7.5, 25°C, recombinant mutant Y238F/E246A) [Coe 2007]; 10 s-1 for succinyl-CoA (pH 7.5, 25°C, recombinant mutant R249A) [Coe 2007]; 13 s-1 for succinyl-CoA (pH 7.5, 25°C, recombinant mutant Y238F) [Coe 2007]; 15 s-1 for succinyl-CoA (pH 7.5, 25°C, recombinant mutant E246D) [Coe 2007]; 25.7 s-1 for succinyl-CoA (pH 7.5, 25°C, recombinant wild-type enzyme) [Coe 2007]; 40.1 s-1 for succinyl-CoA (pH 7.5, 25°C, recombinant mutant K45L) [Coe 2007]; 0.034 s-1 for L-homoserine (pH 7.2, 25°C, recombinant mutant K47A) [Ziegler 2007]; 0.34 s-1 for succinyl-CoA (pH 7.2, 25°C, recombinant mutant K47A) [Ziegler 2007]; 1.8 s-1 for succinyl-CoA (pH 7.2, 25°C, recombinant mutant K47R) [Ziegler 2007]; 1.8 s-1 for L-homoserine (pH 7.2, 25°C, recombinant mutant K47R) [Ziegler 2007]; 2 s-1 for succinyl-CoA (pH 7.2, 25°C, recombinant mutant K46R/K47R) [Ziegler 2007]; 2 s-1 for L-homoserine (pH 7.2, 25°C, recombinant mutant K46R/K47R) [Ziegler 2007]; 4.1 s-1 for succinyl-CoA (pH 7.2, 25°C, recombinant mutant K46A) [Ziegler 2007]; 4.1 s-1 for L-homoserine (pH 7.2, 25°C, recombinant mutant K46A) [Ziegler 2007]; 37 s-1 for succinyl-CoA (pH 7.2, 25°C, recombinant mutant K46R) [Ziegler 2007]; 37 s-1 for L-homoserine (pH 7.2, 25°C, recombinant mutant K46R) [Ziegler 2007]; 130 s-1 for succinyl-CoA (pH 7.2, 25°C, recombinant wild-type enzyme) [Ziegler 2007]; 130 s-1 for L-homoserine (pH 7.2, 25°C, recombinant wild-type enzyme) [Ziegler 2007]; 130 s-1 for succinyl-CoA (pH 7.2, 25°C, recombinant mutant C90S) [Ziegler 2007]
kcat in Escherichia coli: 130 s-1 for L-homoserine (pH 7.2, 25°C, recombinant mutant C90S) [Ziegler 2007]; 36.72 s-1 for succinyl-CoA (recombinant His-tagged wild-type enzyme, pH and temperature not specified in the publication) [Mordukhova 2013]; 36.72 s-1 for L-homoserine (recombinant His-tagged wild-type enzyme, pH and temperature not specified in the publication) [Mordukhova 2013]; 38.59 s-1 for succinyl-CoA (recombinant His-tagged mutant I124L, pH and temperature not specified in the publication) [Mordukhova 2013]; 38.59 s-1 for L-homoserine (recombinant His-tagged mutant I124L, pH and temperature not specified in the publication) [Mordukhova 2013]; 39.28 s-1 for succinyl-CoA (recombinant His-tagged mutant I229Y, pH and temperature not specified in the publication) [Mordukhova 2013]; 39.28 s-1 for L-homoserine (recombinant His-tagged mutant I229Y, pH and temperature not specified in the publication) [Mordukhova 2013]
kcat/KM in Escherichia coli: 27.6 mM-1 s-1 for L-homoserine (recombinant His-tagged mutant I229Y, pH and temperature not specified in the publication) [Mordukhova 2013]; 29.3 mM-1 s-1 for L-homoserine (recombinant His-tagged wild-type enzyme, pH and temperature not specified in the publication) [Mordukhova 2013]; 46.5 mM-1 s-1 for L-homoserine (recombinant His-tagged mutant I124L, pH and temperature not specified in the publication) [Mordukhova 2013]; 99 mM-1 s-1 for succinyl-CoA (recombinant His-tagged wild-type enzyme, pH and temperature not specified in the publication) [Mordukhova 2013]; 102 mM-1 s-1 for succinyl-CoA (recombinant His-tagged mutant I124L, pH and temperature not specified in the publication) [Mordukhova 2013]; 109 mM-1 s-1 for succinyl-CoA (recombinant His-tagged mutant I229Y, pH and temperature not specified in the publication) [Mordukhova 2013]
Specific activity in Escherichia coli: cystathionine formation [Rowbury 1964]; recombinant wild-type and mutant enzymes [Coe 2007]; 500 µmol/min/mg (wild-type histidine-tagged, 50 mM potassium-phosphate buffer, pH 7.5, 40°C, about 80% less activity as at 25°C) [Mordukhova 2008]; 520 µmol/min/mg (mutant N267D histidine-tagged, 50 mM potassium-phosphate buffer, pH 7.5, 40°C, almost 5times higher activity at 25°C) [Mordukhova 2008]; 610 µmol/min/mg (mutant I229T histidine-tagged, 50 mM potassium-phosphate buffer, pH 7.5, 40°C, about 4times higher activity at 25°C) [Mordukhova 2008]; 1100 µmol/min/mg (mutant 333 histidine-tagged (S61T/E213V/I229T/N267D/N271K), 50 mM potassium-phosphate buffer, pH 7.5, 40°C, about 50% less active as at 25°C) [Mordukhova 2008]
Function in Escherichia coli: metabolism (first enzyme in the methionine biosynthesis pathway) [Mordukhova 2008]; physiological function (methionine (end product of enzyme) accelerates Escherichia coli W3110 growth at temperatures above 30°C and enables growth at 45 and 46°C, without methionine slow growth at 45°C and no growth at 46°C, no growth at 47°C and beyond even with methionine) [Mordukhova 2008]; metabolism (homoserine-o-succinyltransferase catalyzes the first unique step in the de novo methionine biosynthetic pathway) [Mordukhova 2014]; the enzyme is prone to aggregation under many stress conditions, resulting in a methionine limitation in Escherichia coli growth [Mordukhova 2014]; metabolism (the enzyme catalyzes the initial step of L-methionine biosynthesis. Enzyme overexpression results in obviously improved L-methionine yield in Escherichia coli DELTAIJA strain) [Tang 2020]
Source tissue in Escherichia coli: the wild-type strain W3110 does not grow at 45°C [Mordukhova 2013]; the enzyme is prone to aggregation under many stress conditions, resulting in a methionine limitation in Escherichia coli growth [Mordukhova 2014]
Variants in Escherichia coli: K45A/K46A (no residual enzyme activity, strain is auxotroph for L-methionine) [Rosen 2004]; I296S (point mutation in gene metA leading to a deregulated methionine biosynthesis in the mutant strain A4) [Usuda 2005]; construction of IS-insertion mutant metA7, with 298Pro-Tyr-Asp-Leu-Arg-His-Met-Asn-Pro-Thr-Leu-Asp-stop to 298Arg-Leu-Ala-Pro-stop, obtained from norleucine-resistant strain, and IS insertion mutant metA8, with 298Pro-Tyr-Asp-Leu-Arg-His-Met-Asn-Pro-Thr-Leu-Asp-stop to 298Arg-Leu-Ala-Pro-stop, also obtained from norleucine-resistant strain, overview, introduction of deletion mutations of metJ and thrBC into the W3110 strain has a significant effect on the amount of Met excreted into the medium, overview [Usuda 2005]; P298L (point mutation in gene metA leading to a deregulated methionine biosynthesis in the mutant strain A5) [Usuda 2005]; R27C (point mutation in gene metA leading to a deregulated methionine biosynthesis in the mutant strain A9) [Usuda 2005]; C142A (site-directed mutagenesis, the mutant is inactive) [Coe 2007, Ziegler 2007]; C142S (site-directed mutagenesis, the mutant is almost inactive) [Coe 2007]; E237A (site-directed mutagenesis, the mutant shows highly reduced activity compared to the wild-type enzyme) [Coe 2007]; E237D (site-directed mutagenesis, the mutant shows reduced activity compared to the wild-type enzyme) [Coe 2007]; E246A (site-directed mutagenesis, the mutant shows highly reduced activity compared to the wild-type enzyme) [Coe 2007]; E246D (site-directed mutagenesis, the mutant shows reduced catalytic efficiency with L-homoserine, but increased with succinyl-CoA compared to the wild-type enzyme) [Coe 2007]; H235N (site-directed mutagenesis, the mutant is almost inactive) [Coe 2007]; K156L (site-directed mutagenesis, the mutant is inactive) [Coe 2007]; K45A/K46A (site-directed mutagenesis, the mutant is inactive) [Coe 2007]; K45L (site-directed mutagenesis, the mutant shows reduced activity compared to the wild-type enzyme) [Coe 2007]; K46L (site-directed mutagenesis, the mutant shows highly reduced activity compared to the wild-type enzyme) [Coe 2007]; R193A (site-directed mutagenesis, the mutant shows reduced activity compared to the wild-type enzyme) [Coe 2007]; R193A/E246A (site-directed mutagenesis, the mutant shows highly reduced catalytic efficiency with L-homoserine and reduced activity with succinyl-CoA compared to the wild-type enzyme) [Coe 2007]; R193K (site-directed mutagenesis, the mutant shows reduced activity compared to the wild-type enzyme) [Coe 2007]
Variants in Escherichia coli: R249A (site-directed mutagenesis, the mutant shows reduced activity compared to the wild-type enzyme) [Coe 2007]; R249K (site-directed mutagenesis, the mutant shows reduced activity compared to the wild-type enzyme) [Coe 2007]; Y238F (site-directed mutagenesis, the mutant shows reduced activity compared to the wild-type enzyme) [Coe 2007]; Y238F/E246A (site-directed mutagenesis, the mutant shows highly reduced catalytic efficiency with L-homoserine, but increased with succinyl-CoA compared to the wild-type enzyme) [Coe 2007]; C142S (site-directed mutagenesis, the mutant is inactive) [Ziegler 2007]; C90A (site-directed mutagenesis, the mutant shows only slightly reduced activity compared to the wild-type enzyme) [Ziegler 2007]; C90S (site-directed mutagenesis, the mutant shows only slightly reduced activity compared to the wild-type enzyme) [Ziegler 2007]; H235A (site-directed mutagenesis, the mutant is inactive) [Ziegler 2007]; H235N (site-directed mutagenesis, the mutant is inactive) [Ziegler 2007]; K45A/K46A (site-directed mutagenesis, the mutant is nearly inactive) [Ziegler 2007]; K46A (site-directed mutagenesis, the mutant shows reduced activity compared to the wild-type enzyme) [Ziegler 2007]; K46R (site-directed mutagenesis, the mutant shows reduced activity compared to the wild-type enzyme) [Ziegler 2007]; K46R/K47R (site-directed mutagenesis, the mutant shows reduced activity compared to the wild-type enzyme) [Ziegler 2007]; K47A (site-directed mutagenesis, the mutant shows reduced activity compared to the wild-type enzyme) [Ziegler 2007]; K47R (site-directed mutagenesis, the mutant shows 90% reduced activity compared to the wild-type enzyme) [Ziegler 2007]; E213V (15-20% faster growth at 36-41°C, lower growth rate at 44°C (64% of control), no growth at 45°C) [Mordukhova 2008]; I229T (normal growth at 37°C, better growth at 44°C compared to control, 48% faster growth at 44°C, 18% faster growth at 43°C, no growth at 45°C, 1.4times greater cell density with 30 mM acetic acid at 30°C than control, heating at 45°C for 40 min reduces soluble enzyme to 29% compared to unheated culture, increases insoluble enzyme content 13-19times, 3 h incubation in 30 mM acetic acid at 30°C shows 1.5-3times higher levels of soluble enzyme than the wild-type strain and 2.6times higher insoluble enzyme levels) [Mordukhova 2008]; wild-type Escherichia coli enzyme, normal growth at 37°C, less growth than the mutants at 44°C no growth at 45°C, heating at 45°C for 40 min reduces soluble enzyme to 35% compared to unheated culture, increases insoluble enzyme content 44times, 3 h incubation in 30 mM acetic acid at 30°C shows 1.5-3times lower levels of soluble enzyme than the mutants and 15times higher insoluble enzyme levels [Mordukhova 2008]
Variants in Escherichia coli: N267D (normal growth at 37°C, better growth at 44°C compared to control, 31% faster growth at 44°C, 10% faster growth at 43°C, no growth at 45°C, with 30 mM acetic acid at 30°C slower growth than other thermostable strains and only 16% higher cell density than control, heating at 45°C for 40 min reduces soluble enzyme to 67% compared to unheated culture, increases insoluble enzyme content 13-19times, 3 h incubation in 30 mM acetic acid at 30°C shows 1.5-3times higher levels of soluble enzyme than the wild-type strain and 8times higher insoluble enzyme levels) [Mordukhova 2008]; N271K (15-20% faster growth at 36-41°C, lower growth rate at 44°C (22% of control), no growth at 45°C) [Mordukhova 2008]; S61T (similar growth rate as mutants E213V and N271K at 36-41°C (15-20% faster), similar growth as wild-type at elevated temperatures, no growth at 45°C) [Mordukhova 2008]; S61T/E213V/I229T/N267D/N271K (introduction of random mutagenesis by error-prone PCR, fast growing strain at 44°C, 5-12% faster growing than control strain at a temperature range from 30-42°C, at 43°C 30% faster growth, at 44°C 64% faster growth, no growth at 45°C, 1.4fold slower growth in methionine deficient medium at 43 and 44°C compared to 1.6 and 2fold slowing in the wild-type, 1.4times greater cell density with 30 mM acetic acid at 30°C than control, heating at 45°C for 40 min reduces soluble enzyme to 58% compared to unheated culture, increases insoluble enzyme content 13-19times, 3 h incubation in 30 mM acetic acid at 30°C shows 1.5-3times higher levels of soluble enzyme than the wild-type strain and 9times higher insoluble enzyme levels) [Mordukhova 2008]; A195T (site-directed mutagenesis) [Mordukhova 2013]; A200E (site-directed mutagenesis) [Mordukhova 2013]; D218G (site-directed mutagenesis) [Mordukhova 2013]; F247Y (site-directed mutagenesis, the mutant shows accelerated growth at 44°C in M9 glucose medium in contrast to the wild-type) [Mordukhova 2013]; I124L (site-directed mutagenesis, the mutant shows accelerated growth at 44°C in M9 glucose medium in contrast to the wild-type) [Mordukhova 2013]; I124L-I229Y (site-directed mutagenesis, the mutant shows highly accelerated growth at 44°C in M9 glucose medium in contrast to the wild-type) [Mordukhova 2013]; I124L-I229Y-N267D (site-directed mutagenesis, the mutant shows highly accelerated growth at 44°C in M9 glucose medium in contrast to the wild-type) [Mordukhova 2013]; I299Y (site-directed mutagenesis, the mutant shows accelerated growth at 44°C in M9 glucose medium in contrast to the wild-type) [Mordukhova 2013]
Variants in Escherichia coli: L110V (site-directed mutagenesis) [Mordukhova 2013]; stabilized MetA mutant enzymes at least partially recover the growth defects of mutant Escherichia coli strains with deletions of either ATP-dependent proteases or the DnaK chaperone, increased accumulation of insoluble wild-type MetA in heat-stressed DELTAdnaK cells compared with the mutated I124L and I229Y enzymes, which have relative amounts of 57% and 33% of the wild-type enzyme, respectively [Mordukhova 2013]; Q96K (site-directed mutagenesis, the mutant shows accelerated growth at 44°C in M9 glucose medium in contrast to the wild-type) [Mordukhova 2013]; R160L (site-directed mutagenesis) [Mordukhova 2013]; the enzyme is prone to aggregation under many stress conditions, resulting in a methionine limitation in Escherichia coli growth. Overexpression of MetA induces the greatest number of persisters at 42°C, which is correlated to an increased level of aggregated MetA. Substitution of the native metA gene on the Escherichia coli K-12 WE chromosome by a mutant gene encoding the stabilized MetA leads to reduction in persisters at the elevated temperature and in the presence of acetate, as well as lower aggregation of the mutated MetA. Decreased persister formation at 42°C is confirmed also in wild-type Escherichia coli K-12 W3110 and a fast-growing WErph+ mutant harboring the stabilized MetA. The frequency of persister formation is correlated to the aggregation of the MetA, more than 150fold increase in the frequency of persisters at 42°C result from an increased level of aggregated proteins. Stabilized MetA reduces persister formation in the presence of acetate [Mordukhova 2014]; A28V (the mutation leads to 2.94fold improved L-methionine productivity in Escherichia coli DELTAIJA strain) [Tang 2020]; I296S (the mutation leads to improved L-methionine productivity in Escherichia coli DELTAIJA strain) [Tang 2020]; L63F (the mutation leads to 2.91fold improved L-methionine productivity in Escherichia coli DELTAIJA strain) [Tang 2020]; L63F/A28V (the mutations lead to 4.3fold improved L-methionine productivity in Escherichia coli DELTAIJA strain) [Tang 2020]; N267D (the mutation leads to improved L-methionine productivity in Escherichia coli DELTAIJA strain) [Tang 2020]; P298L (the mutation leads to 2.89fold improved L-methionine productivity in Escherichia coli DELTAIJA strain) [Tang 2020]; Q64E (the mutation leads to improved L-methionine productivity in Escherichia coli DELTAIJA strain) [Tang 2020]
Variants in Escherichia coli: R27C (the mutation leads to improved L-methionine productivity in Escherichia coli DELTAIJA strain) [Tang 2020]; S61T (the mutation leads to improved L-methionine productivity in Escherichia coli DELTAIJA strain) [Tang 2020]
Subunits in Escherichia coli: dimer (2 * 35600, SDS-PAGE) [Born 1999]
Molecular weight in Escherichia coli: 35600 Da (2 * 35600, SDS-PAGE) [Born 1999]; 86000 Da (gel filtration) [Born 1999]
pH optimum in Escherichia coli: 7.5 (crude extract) [Rowbury 1964]; broad maximum [Born 1999]; 7.5 (assay at) [Usuda 2005, Coe 2007]; 7.2 (assay at) [Ziegler 2007]
pH range in Escherichia coli: 6.9-8 (crude extract, about 40% of maximal activity at pH 6.9, about 80% of maximal activity at pH 8.0) [Rowbury 1964]; pKs of 6.6 and about 7.9 [Born 1999]; 6-8.7 [Born 1999]; 6.2-8.5 (pH profile of mutant K47R) [Ziegler 2007]; 5.4-7.5 (25°C, histidine-tagged enzymes, 0-50 mM acetic acid: 0 mM = pH 7.5, 10 mM = 7.0, 20 mM = 6.6, 30 mM = 6.2, 40 mM = 5.8, 50 mM = 5.4, sharp decrease of wild-type enzyme activity above 30 mM acetic acid, no activity at 50 mM, without acid about 2900 micromol/min/mg protein, the mutant strain 333 (S61T/E213V/I229T/N267D/N271K) enzyme retains almost 50% activity at 50 mM acetic acid, activity decreases above 30 mM from about 2000 micromol/min/mg protein, the mutants N267D and I229T do not greatly change their activity, about 2000-1800 micromol/min/mg protein, and about 2500-2000 micromol/min/mg protein, respectively) [Mordukhova 2008]
Temperature optimum in Escherichia coli: 30 °C (assay at) [Usuda 2005]; 25 °C (assay at) [Coe 2007, Ziegler 2007]
Temperature range in Escherichia coli: 40-58 °C (pH 7.5, histidine-tagged enzymes, the mutant strain 333 (S61T/E213V/I229T/N267D/N271K) enzyme is about 2.5times more active than the wild-type between 40-55°C but has no activity at 58°C, mutants N267D and I229T show lower activity from 40-45°C and similar activity profiles at 50°C and beyond) [Mordukhova 2008]
Thermal stability in Escherichia coli: the transition temperature of wild-type enzyme is 47.075°C, of the mutant strain 333 (S61T/E213V/I229T/N267D/N271K) 48.76°C, of mutant N267D 47.36°C, and of mutant I229T 46.99°C [Mordukhova 2008]; 44 °C (complete aggregation of wild-tyype enzyyme at 44°C) [Mordukhova 2014]
Stability in Escherichia coli: glycerol, 30% w/v, stabilizes during purification [Röhl 1987]; inherently unstable and prone to aggregation, the enzyme is prone to aggregation under many stress conditions, resulting in a methionine limitation in Escherichia coli growth [Mordukhova 2014]
Cloning in Escherichia coli: metA gene, expression in Escherichia coli auxotrophic strains as lacZ fusion proteins [Mares 1992]; overexpression of metA gene in Escherichia coli BL21 (DE3) [Born 1999]; gene metA, expressionof wild-type and mutant enzymes in strain JM109 [Usuda 2005]; metA, expression of wild-type and mutant enzymes in Escherichia coli strain BL21(DE3) [Coe 2007]; gene metA, expression of wild-type and mutant enzymes in Escherichia coli strain BL21(DE3) [Ziegler 2007]; PCR-amplification of mutant Escherichia coli genes, transfer into null mutant Escherichia coli JW3973, thermoselection at 44°C, and mutated or wild-type gene metA transformed into Escherichia coli BL21(DE3) [Mordukhova 2008]; gene metA, recombinant expression of C-terminally His-tagged wild-type and mutant enzymes in enzyme-deficient Escherichia coli strain JW3973 [Mordukhova 2013]; expressed in Escherichia coli strain DELTAJIB [Huang 2018]; expressed in Escherichia coli strain DELTAIJA [Tang 2020]
Purification in Escherichia coli: recombinant from E. coli BL21 (DE3) [Born 1999]; recombinant wild-type and mutant enzymes from Escherichia coli strain BL21(DE3) by 2 different steps of anion exchange chromatography [Coe 2007]; recombinant wild-type and mutant enzymes from Escherichia coli strain BL21(DE3) by anion exchange chromatography, ammonium sulfate fractionation, hydrophobic interaction chromatography, and dialysis to over 90% purity [Ziegler 2007]; Escherichia coli cells are lysed with 0.5 mg/ml lysozyme-1 mM phenylmethylsulfonyl fluoride-DNase I, sonicated, centrifuged, supernatants purified with Ni-nitrilo-triacetic acid agarose, gravity filtration of unbound protein, elution with 50 mM Tris-HCl, pH 7.5, NaCl, and imidazole, dialysis with potassium-phosphate buffer, pH 7.6 [Mordukhova 2008]
Application in Escherichia coli: biotechnology (enzyme methionine biosynthesis deregulation mutant strains are useful for construction/production of L-methionine excreting strains) [Usuda 2005]
Names used in Escherichia coli: homoserine succinyltransferase [Usuda 2005, Coe 2007]; MetA [Usuda 2005, Mordukhova 2013, Mordukhova 2014, Huang 2018, Tang 2020]; HST [Coe 2007, Huang 2018]; homoserine transsuccinylase [Ziegler 2007]; homoserine O-succinyltransferase [Mordukhova 2008]; MetA protein [Mordukhova 2008]; homoserine-O-succinyltransferase [Mordukhova 2014]

References:
[Rowbury 1964] Rowbury, R.J.; Woods, D.D. O-Succinyl-homoserine as an intermediate in the synthesis of cystathionine by Escherichia coli (1964), J. Gen. Microbiol., 36, 341-358.
[Röhl 1987] Röhl, F.; Rabenhorst, J.; Zähner, H. Biological properties and mode of action of clavams (1987), Arch. Microbiol., 147, 315-320.
[Mares 1992] Mares, R.; Urbanowski, M.L.; Stauffer, G.V. Regulation of the Salmonella typhimurium metA gene by the metR protein and homocysteine (1992), J. Bacteriol., 174, 390-397.
[Born 1999] Born, T.L.; Blanchard, J.S. Enzyme-catalyzed acylation of homoserine: mechanistic characterization of the Escherichia coli metA-encoded homoserine transsuccinylase (1999), Biochemistry, 38, 14416-14423.
[Rosen 2004] Rosen, R.; Becher, D.; Buttner, K.; Biran, D.; Hecker, M.; Ron, E.Z. Probing the active site of homoserine trans-succinylase (2004), FEBS Lett., 577, 386-392.
[Usuda 2005] Usuda, Y.; Kurahashi, O. Effects of deregulation of methionine biosynthesis on methionine excretion in Escherichia coli (2005), Appl. Environ. Microbiol., 71, 3228-3234.
[Coe 2007] Coe, D.M.; Viola, R.E. Assessing the roles of essential functional groups in the mechanism of homoserine succinyltransferase (2007), Arch. Biochem. Biophys., 461, 211-218.
[Ziegler 2007] Ziegler, K.; Noble, S.M.; Mutumanje, E.; Bishop, B.; Huddler, D.P.; Born, T.L. Identification of catalytic cysteine, histidine, and lysine residues in Escherichia coli homoserine transsuccinylase (2007), Biochemistry, 46, 2674-2683.
[Mordukhova 2008] Mordukhova, E.A.; Lee, H.S.; Pan, J.G. Improved thermostability and acetic acid tolerance of Escherichia coli via directed evolution of homoserine o-succinyltransferase (2008), Appl. Environ. Microbiol., 74, 7660-7668.
[Mordukhova 2013] Mordukhova, E.A.; Kim, D.; Pan, J.G. Stabilized homoserine O-succinyltransferases (MetA) or L-methionine partially recovers the growth defect in Escherichia coli lacking ATP-dependent proteases or the DnaK chaperone (2013), BMC Microbiol., 13, 179.
[Mordukhova 2014] Mordukhova, E.A.; Pan, J.G. Stabilization of homoserine-O-succinyltransferase (MetA) decreases the frequency of persisters in Escherichia coli under stressful conditions (2014), PLoS ONE, 9, e110504.
[Huang 2018] Huang, J.F.; Zhang, B.; Shen, Z.Y.; Liu, Z.Q.; Zheng, Y.G. Metabolic engineering of E. coli for the production of O-succinyl-L-homoserine with high yield (2018), 3 Biotech, 8, 310 .
[Tang 2020] Tang, X.L.; Chen, L.J.; Du, X.Y.; Zhang, B.; Liu, Z.Q.; Zheng, Y.G. Regulation of homoserine O-succinyltransferase for efficient production of L-methionine in engineered Escherichia coli (2020), J. Biotechnol., 309, 53-58 .